Organism: Cupriavidus pinatubonensis (strain JMP 134 / LMG 1197) (Cupriavidus necator (strain JMP 134))

Sub-pathway: quinolinate from L-kynurenine
Step 3 of 3: 3-hydroxyanthranilate 3,4-dioxygenase, gene nbaC (Reut_B5502), UniProt Q46PT7, EC 1.13.11.6
  3-hydroxyanthranilate + O2 = (2Z,4Z)-2-amino-3-carboxymuconate 6-semialdehyde [RHEA:17953]
  Cofactors: Fe(2+)
  Function: Catalyzes the oxidative ring opening of 3-hydroxyanthranilate to 2-amino-3-carboxymuconate semialdehyde, which spontaneously cyclizes to quinolinate.
  Evidence for the pathway: by sequence model

Pathway: NAD(+) biosynthesis (cofactor biosynthesis) in Cupriavidus pinatubonensis (strain JMP 134 / LMG 1197) (Cupriavidus necator (strain JMP 134)).
